A compound

[Properties]
* Formula: C19H16ClNO4
* Exact mass: 357.0768
* Mol weight: 357.79

[Classification]
* Prodrugs [br08324.html]

This compound is Indomethacin.
KEGG compound C01926
Also called: Indometacin

[Comment]
* Same as: D00141

[Cross-references]
* CAS: 53-86-1
* PubChem: 5032
* ChEBI: 49662
* KNApSAcK: C00030512
* PDB-CCD: IMN[PDBj]
* J-GLOBAL: J1.368D
